Endothelial tissues
Organism: Homo sapiens
Source: UniProt tissue, tissue

Members (3):
1. APLP2, ENTPD1, TOR2A